Organism: Homo sapiens
Source: miRTarBase
Content: experimentally tested microRNA to target interactions; genes are those of the organism named

Repressed targets with strong evidence (2):
- AKT1 (AKT serine/threonine kinase 1): Luciferase reporter assay, Western blotting, qRT-PCR; PMID 33028811
- CCR4 (C-C motif chemokine receptor 4): Luciferase reporter assay, Western blotting, qRT-PCR; PMID 32552050

Weak evidence from HITS-CLIP, PMID 19536157 (2):
TFCP2L1, FGG

Weak evidence from HITS-CLIP, PMID 22927820 (1):
- BAZ2A (bromodomain adjacent to zinc finger domain 2A)

Weak evidence from HITS-CLIP, PMID 23313552 (28):
SNRPD1, TTC21B, CCNB1, ULBP3, YME1L1, EPG5, COX18, AGTRAP, ZNF749, DHDDS, TNFRSF13C, SFT2D2, MACF1, FYTTD1, CDH7, PJVK, ZYG11A, MICOS10, CCDC80, TANGO2, RETREG2, APOBEC3F, AGXT2, SCNM1, MANSC1,
GARIN1A, TMEM120B, PNMA2

Weak evidence from HITS-CLIP, PMID 23706177 (2):
- ABCA2 (ATP binding cassette subfamily A member 2)
- STX2 (syntaxin 2)

Weak evidence from HITS-CLIP, PMID 23824327 (34):
- ABI2 (abl interactor 2)
- ANGPT4 (angiopoietin 4)
- BLTP3B (bridge-like lipid transfer protein family member 3B)
- CDKAL1 (CDKAL1 threonylcarbamoyladenosine tRNA methylthiotransferase)
- DCTN3 (dynactin subunit 3)
- DNAL1 (dynein axonemal light chain 1)
- DTD2 (D-aminoacyl-tRNA deacylase 2)
- EIF2S3 (eukaryotic translation initiation factor 2 subunit gamma)
- ERO1A (endoplasmic reticulum oxidoreductase 1 alpha)
- GGA2 (golgi associated, gamma adaptin ear containing, ARF binding protein 2)
- GMPS (guanosine monophosphate synthase)
- GREB1 (growth regulating estrogen receptor binding 1)
- GRWD1 (glutamate rich WD repeat containing 1)
- IGF2R (insulin like growth factor 2 receptor)
- ITGB3 (integrin subunit beta 3)
- KIF18B (kinesin family member 18B)
- KIF3A (kinesin family member 3A)
- KLLN (killin, p53 regulated DNA replication inhibitor)
- LRCH3 (leucine rich repeats and calponin homology domain containing 3)
- LRIG2 (leucine rich repeats and immunoglobulin like domains 2)
- NECAB3 (N-terminal EF-hand calcium binding protein 3)
- PIGR (polymeric immunoglobulin receptor)
- POLR2J3 (RNA polymerase II subunit J3)
- PPARA (peroxisome proliferator activated receptor alpha)
- SH3D19 (SH3 domain containing 19)
- SHB (SH2 domain containing adaptor protein B)
- SLC25A34 (solute carrier family 25 member 34)
- SNTN (sentan, cilia apical structure protein)
- TAF8 (TATA-box binding protein associated factor 8)
- TFDP2 (transcription factor Dp-2)
- TMEM105 (TMEM105 long non-coding RNA)
- UPK3BL1 (uroplakin 3B like 1)
- ZNF623 (zinc finger protein 623)
- ZNF770 (zinc finger protein 770)

Weak evidence from HITS-CLIP, PMID 27418678 (3):
ARL5C MAPKAPK5 RBM43

Weak evidence from HITS-CLIP, PMID 28735896 (1):
TSPAN9

Weak evidence from PAR-CLIP, PMID 20371350 (3):
CHCHD4, SETD1B, AP5Z1

Weak evidence from PAR-CLIP, PMID 21572407 (3):
KLHL15, LIMD1, SLC24A4

Weak evidence from PAR-CLIP, PMID 22012620 (5):
- ARHGAP1 (Rho GTPase activating protein 1)
- CMSS1 (cms1 ribosomal small subunit homolog)
- PATZ1 (POZ/BTB and AT hook containing zinc finger 1)
- SIGLEC12 (sialic acid binding Ig like lectin 12)
- TRMT9B (tRNA methyltransferase 9B (putative))

Weak evidence from PAR-CLIP, PMID 22100165 (5):
- SGCD (sarcoglycan delta)
- IMP3 (IMP U3 small nucleolar ribonucleoprotein 3)
- AGGF1 (angiogenic factor with G-patch and FHA domains 1)
- TPT1 (tumor protein, translationally-controlled 1)
- ZNF491 (zinc finger protein 491)

Weak evidence from PAR-CLIP, PMID 22291592 (2):
- GRK6 (G protein-coupled receptor kinase 6)
- RAB11FIP4 (RAB11 family interacting protein 4)

Weak evidence from PAR-CLIP, PMID 23446348 (11):
- ZNF573 (zinc finger protein 573)
- RPAP2 (RNA polymerase II associated protein 2)
- DUSP28 (dual specificity phosphatase 28)
- GADL1 (GAD like acidic amino acid decarboxylase 1)
- ALG10B (ALG10 alpha-1,2-glucosyltransferase B)
- GNG4 (G protein subunit gamma 4)
- H2BC17 (H2B clustered histone 17)
- RPP30 (ribonuclease P/MRP subunit p30)
- SUGT1 (SGT1 assembly cochaperone of MIS12 kinetochore complex)
- DNAH17 (dynein axonemal heavy chain 17)
- TMEM11 (transmembrane protein 11)

Weak evidence from PAR-CLIP, PMID 23592263 (29):
- DHX36 (DEAH-box helicase 36)
- BBX (BBX high mobility group box domain containing)
- PRRC2A (proline rich coiled-coil 2A)
- CAD (carbamoyl-phosphate synthetase 2, aspartate transcarbamylase, and dihydroorotase)
- PARS2 (prolyl-tRNA synthetase 2, mitochondrial)
- LMBR1L (limb development membrane protein 1 like)
- ADA2 (adenosine deaminase 2)
- CRTAP (cartilage associated protein)
- HAUS3 (HAUS augmin like complex subunit 3)
- NKX2-2 (NK2 homeobox 2)
- DDA1 (DET1 and DDB1 associated 1)
- ZNF557 (zinc finger protein 557)
- BBC3 (BCL2 binding component 3)
- ACADL (acyl-CoA dehydrogenase long chain)
- UBE2B (ubiquitin conjugating enzyme E2 B)
- EVI5L (ecotropic viral integration site 5 like)
- ZBTB7A (zinc finger and BTB domain containing 7A)
- IL10RA (interleukin 10 receptor subunit alpha)
- SEH1L (SEH1 like nucleoporin)
- FURIN (furin, paired basic amino acid cleaving enzyme)
- PDZD4 (PDZ domain containing 4)
- ZNF584 (zinc finger protein 584)
- RGL2 (ral guanine nucleotide dissociation stimulator like 2)
- KCTD5 (potassium channel tetramerization domain containing 5)
- LCLAT1 (lysocardiolipin acyltransferase 1)
- ANKRD13B (ankyrin repeat domain 13B)
- KIAA1614 (KIAA1614)
- HAVCR2 (hepatitis A virus cellular receptor 2)
- OR2C3 (olfactory receptor family 2 subfamily C member 3)

Weak evidence from PAR-CLIP, PMID 24398324 (2):
AOPEP, TMEM94

Weak evidence from PAR-CLIP, PMID 26701625 (19):
UNC93B1, APLP2, U2AF2, NUCB1, AKT1S1, AP2S1, DUSP4, IFFO2, LIPH, STK35, HCN2, TPI1, EIF4H, CLDN4, NLE1, TOMM40, APOBEC3C, MKNK2, LASP1

Weak evidence from PAR-CLIP, PMID 27292025 (29):
AMD1 CD180 CDKN1A CEP97 CLPB COX8A CRPPA CSE1L ERCC1 FUT1 GGCX KCNIP3 MDM2 NDUFA7 NFIX PDE7A PEAK3 REEP3 RTCA S1PR2 TCF23 TRAPPC2B TXNDC16 USP6NL YES1
ZNF324B ZNF490 ZNF713 ZNF878

microRNA: hsa-miR-6089
